D-allose kinase (alsK, UniProt P32718)

Organism: Escherichia coli K-12
EC: 2.7.1.55

Reactions catalysed
D-allopyranose + Adenosine triphosphate => Adenosine diphosphate + Hydrogen Ion + aldehydo-D-allose 6-phosphate
D-Allose <=> D-Allose-6P

Function
Catalyzes the phosphorylation of D-allose to D-allose 6-phosphate. Has also low level glucokinase activity in vitro.